A drug

## Properties
Formula: C21H25NO3
Exact mass: 339.1834
Mol weight: 339.4281

## Efficacy
Antispasmodic, Muscarinic acetylcholine receptor antagonist

## Pathways of the targets
Neuroactive ligand-receptor interaction (hsa04080)
Cholinergic synapse (hsa04725)
Gastric acid secretion (hsa04971)

## Interactions
Drug interaction

## Class
Neuropsychiatric agent
DG01491  Muscarinic cholinergic receptor antagonist

The drug described above: Pipethanate (INN)
KEGG drug D08384
Also called: Piperilate

## Classification
Drug groups > Neuropsychiatric agent > DG01491  Muscarinic cholinergic receptor antagonist > DG01255  Pipethanate
Target-based classification of drugs > G Protein-coupled receptors > Rhodopsin family > Acetylcholine (muscarinic) > CHRM

## Comment
Chemical structure group: DG01255

## Cross-references
CAS: 4546-39-8
PubChem: 96025070
LigandBox: D08384
NIKKAJI: J8.745I
